SynGO synapse annotation of Tanc2
Organism: Rattus norvegicus
Type: Gene Ontology causal activity model
Rationale: TANC2 was enriched in postsynaptic density fractions. 26/01/2018 Pim - TANC2 interacts and colocalizes with PSD-95. - EM data in Fig.5 is made with a pan-TANC antibody that is not gene paralog specific. This data is excluded from the referenced figures.. Experimental description: Materials and Methods Subcellular and PSD fractions Subcellular fractionations of rat brains were prepared.

Annotated activities:
1. activity of Tanc2 [cell fractionation, cell-based assay, direct assay, immunodetection assay, over expression analysis: PMID 21068316]
   occurs in: postsynaptic density, intracellular component (part of glutamatergic synapse (part of hippocampal formation)) [PMID 21068316]

Gene products: Tanc2